Drug: Aluminum chlorohydrate (USP)
KEGG drug D02852
Also called: Aluminum chlorhydroxide; Aluminum hydroxychloride

[Properties]
* Formula: Aly(OH)3y-zClz. H2O

[Efficacy]
* Anhidrotic

[Classification]
* Anatomical Therapeutic Chemical (ATC) classification > D DERMATOLOGICALS > D09 MEDICATED DRESSINGS > D09A MEDICATED DRESSINGS > D09AA Medicated dressings with antiinfectives > D09AA08 Aluminium chlorohydrate
* Anatomical Therapeutic Chemical (ATC) classification > M MUSCULO-SKELETAL SYSTEM > M05 DRUGS FOR TREATMENT OF BONE DISEASES > M05B DRUGS AFFECTING BONE STRUCTURE AND MINERALIZATION > M05BX Other drugs affecting bone structure and mineralization > M05BX02 Aluminium chlorohydrate

[Comment]
* ATC code: D09AA08 M05BX02
* Chemical structure group: DG00431

[Cross-references]
* PubChem: 17397009
